semicircular canal morphogenesis enabled by ext2 Drer
Organism: Danio rerio
Type: Gene Ontology causal activity model
Gene products: ext2

Activities:
1. activity of ext2 [PMID 36092694]
   occurs in: otic vesicle [PMID 36092694]
   is causally upstream of or within step 2 (heparan sulfate proteoglycan biosynthetic process) [PMID 36092694]

2. heparan sulfate proteoglycan biosynthetic process
   occurs in: otic vesicle [PMID 36092694]
   is causally upstream of or within step 3 (semicircular canal morphogenesis) [PMID 36092694]

3. semicircular canal morphogenesis
   occurs in: semicircular canal [PMID 36092694]